eukaryotic sulfide quinone oxidoreductase
KEGG ortholog K22470
Symbol: SQOR
EC: 1.8.5.8

## Reactions catalysed
  Hydrogen sulfide + Glutathione + Quinone <=> S-Sulfanylglutathione + Hydroquinone (R11929)

## Pathways
  Sulfur metabolism (map00920)
  Metabolic pathways (map01100)
  Microbial metabolism in diverse environments (map01120)

## Diseases
  Sulfide quinone oxidoreductase deficiency (H02662)

## Functional classification
  Enzymes > 1. Oxidoreductases > 1.8  Acting on a sulfur group of donors > 1.8.5  With a quinone or similar compound as acceptor > 1.8.5.8  eukaryotic sulfide quinone oxidoreductase

## Genes in model organisms
  Homo sapiens (human): SQOR
  Mus musculus (house mouse): Sqor
  Drosophila melanogaster (fruit fly): Sqor
  Caenorhabditis elegans (nematode): sqrd-1, Y9C9A.16
  Rattus norvegicus (rat): Sqor
  Danio rerio (zebrafish): sqor
  Schizosaccharomyces pombe (fission yeast): hmt2

## Cross-references
  COG: COG0446
  GO: 0070224

## References
  Jackson MR et al. Human sulfide:quinone oxidoreductase catalyzes the first step in hydrogen sulfide metabolism and produces a sulfane sulfur metabolite. Biochemistry 51:6804-15 (2012) doi:10.1021/bi300778t
  Vande Weghe JG and Ow DW. A fission yeast gene for mitochondrial sulfide oxidation. J Biol Chem 274:13250-7 (1999) doi:10.1074/jbc.274.19.13250
